Organism: Staphylococcus aureus (strain bovine RF122 / ET3-1)

Sub-pathway: D-ribose 5-phosphate from beta-D-ribopyranose
Step 1 of 2: D-ribose pyranase, gene rbsD (SAB0209c), UniProt Q2YVA4, EC 5.4.99.62
  beta-D-ribopyranose = beta-D-ribofuranose [RHEA:25432]
  Location: Cytoplasm
  Function: Catalyzes the interconversion of beta-pyran and beta-furan forms of D-ribose.
  Evidence for the pathway: by sequence model

Pathway: D-ribose degradation (carbohydrate metabolism) in Staphylococcus aureus (strain bovine RF122 / ET3-1).
